Organism: Bos taurus
Type: enzyme
EC: 6.3.4.3
General function: Nucleotide transport and metabolism
Specific function: May provide the missing metabolic reaction required to link the mitochondria and the cytoplasm in the mammalian model of one-carbon folate metabolism in embryonic an transformed cells complementing thus the enzymatic activities of MTHFD2.

## Reactions
5,10-Methenyltetrahydrofolic acid + NADPH <=> 5,10-Methylene-THF + NADP

## Associated metabolites
Formic acid; N10-Formyl-THF; ADP; Phosphate; Tetrahydrofolic acid

## Pathways
One-carbon metabolism; Tetrahydrofolate interconversion

Protein: Monofunctional C1-tetrahydrofolate synthase, mitochondrial (gene MTHFD1L, UniProt Q0VCR7, BMDBP00118)